One subsystem of OptFlux repository model iMZ1055, a genome-scale metabolic model of an organism that the file does not name: 78 reactions and 84 genes.

1. hydroxymethylglutaryl-CoA lyase, EC 4.1.3.4
   (S)-3-Hydroxy-3-methylglutaryl-CoA => Acetyl-CoA + Acetoacetate  (cytoplasm)
   Genes: BMWSH_0824 or BMWSH_4267

2. acetyl-CoA carboxylase, EC 6.4.1.2
   ATP + HCO3- + Acetyl-CoA => H+ + ADP + Orthophosphate + Malonyl-CoA  (cytoplasm)
   Genes: BMWSH_0474 and BMWSH_0475 and BMWSH_0773 and (BMWSH_0774 or BMWSH_0939 or BMWSH_2726)

3. [acyl-carrier-protein] S-malonyltransferase (mdcH), EC 2.3.1.39
   Malonyl-CoA + Acyl-carrier protein <=> CoA + Malonyl-[ACP]  (cytoplasm)
   Genes: BMWSH_4451

4. decanoyl-(acyl-carrier protein) synthesis, EC 2.3.1.41, 2.3.1.179, 1.1.1.100, 1.3.1.9, 4.2.1.-
   12 H+ + 8 NADPH + Acetyl-[ACP] + 4 Malonyl-[ACP] => 4 H2O + 4 CO2 + 8 NADP+ + 4 Acyl-carrier protein + Decanoyl-[acp]  (cytoplasm)
   Genes: BMWSH_4558 and (BMWSH_1005 or BMWSH_1100 or BMWSH_1717 or BMWSH_2494 or BMWSH_3259 or BMWSH_3555 or BMWSH_3921 or BMWSH_3968 or BMWSH_4619) and BMWSH_0141 and (BMWSH_1841 or BMWSH_4822)

5. 3-oxoacyl-[acyl-carrier-protein] synthase III (fabH), EC 2.3.1.180
   Acetyl-CoA + Acyl-carrier protein => CoA + Acetyl-[ACP]  (cytoplasm)
   Genes: BMWSH_3129 or BMWSH_4559

6. dodecanoyl-(acyl-carrier protein) synthesis, EC 2.3.1.41, 2.3.1.179, 1.1.1.100, 1.3.1.9, 4.2.1.-
   15 H+ + 10 NADPH + Acetyl-[ACP] + 5 Malonyl-[ACP] => 5 H2O + 5 CO2 + 10 NADP+ + 5 Acyl-carrier protein + Dodecanoyl-[acyl-carrier protein]  (cytoplasm)
   Genes: BMWSH_4558 and (BMWSH_1005 or BMWSH_1100 or BMWSH_1717 or BMWSH_2494 or BMWSH_3259 or BMWSH_3555 or BMWSH_3921 or BMWSH_3968 or BMWSH_4619) and BMWSH_0141 and (BMWSH_1841 or BMWSH_4822)

7. ACP acetyltransferase
   Propanoyl-CoA + Acyl-carrier protein <=> CoA + Propanoyl-ACP  (cytoplasm)

8. pentadecanoyl-(acyl-carrier protein) synthesis, EC 2.3.1.41, 2.3.1.179, 1.1.1.100, 1.3.1.9, 4.2.1.-
   18 H+ + 12 NADPH + 6 Malonyl-[ACP] + Propanoyl-ACP => 6 H2O + 6 CO2 + 12 NADP+ + 6 Acyl-carrier protein + Pentadecanoyl-[acp]  (cytoplasm)
   Genes: BMWSH_4558 and (BMWSH_1005 or BMWSH_1100 or BMWSH_1717 or BMWSH_2494 or BMWSH_3259 or BMWSH_3555 or BMWSH_3921 or BMWSH_3968 or BMWSH_4619) and BMWSH_0141 and (BMWSH_1841 or BMWSH_4822)

9. hexadecanoyl-ACP:[acyl-carrier-protein] transferase
   CoA + Hexadecanoyl-[acp] <=> Acyl-carrier protein + palmitoyl-CoA(n-C16:0 CoA)  (cytoplasm)

10. hexadecanoyl-ACP:[acyl-carrier-protein] transferase
   CoA + IsoC160ACP <=> Acyl-carrier protein + Iso-C16:0 CoA  (cytoplasm)

11. myristoyl-ACP:[acyl-carrier-protein] transferase
   CoA + Tetradecanoyl-[acp] <=> Acyl-carrier protein + tetradecanoyl-CoA(C14:0 CoA)  (cytoplasm)

12. pentadecanoyl-ACP:[acyl-carrier-protein] transferase
   CoA + Pentadecanoyl-[acp] <=> Acyl-carrier protein + pentadecanoyl-CoA(anteiso-C15:0 CoA)  (cytoplasm)

13. heptadecanoyl-ACP:[acyl-carrier-protein] transferase
   CoA + Heptadecanoyl-[acp] <=> Acyl-carrier protein + heptadecanoyl-CoA(anteiso-C17:0 CoA)  (cytoplasm)

14. [acyl-carrier-protein] phosphodiesterase, EC 3.1.4.14
   H2O + Acyl-carrier protein => H+ + apoprotein + Pantetheine 4'-phosphate  (cytoplasm)

15. acyl-carrier protein synthase, EC 2.7.8.7
   CoA + apoprotein => H+ + Adenosine 3',5'-bisphosphate + Acyl-carrier protein  (cytoplasm)
   Genes: BMWSH_5008

16. acetyl-CoA acyltransferase (fadA), EC 2.3.1.16
   CoA + 3-Oxopalmitoyl-CoA <=> Acetyl-CoA + tetradecanoyl-CoA(C14:0 CoA)  (cytoplasm)
   Genes: BMWSH_0268

17. acetyl-CoA acyltransferase (fadA), EC 2.3.1.16
   CoA + 3-Oxotetradecanoyl-CoA <=> Acetyl-CoA + Lauroyl-CoA  (cytoplasm)
   Genes: BMWSH_0268

18. acetyl-CoA acyltransferase (fadA), EC 2.3.1.16
   CoA + 3-Oxododecanoyl-CoA <=> Acetyl-CoA + Decanoyl-CoA  (cytoplasm)
   Genes: BMWSH_0268

19. acetyl-CoA acyltransferase (fadA), EC 2.3.1.16
   CoA + 3-Oxodecanoyl-CoA <=> Acetyl-CoA + Octanoyl-CoA  (cytoplasm)
   Genes: BMWSH_0268

20. acetyl-CoA acyltransferase (fadA), EC 2.3.1.16
   CoA + 3-Oxooctanoyl-CoA <=> Acetyl-CoA + Hexanoyl-CoA  (cytoplasm)
   Genes: BMWSH_0268

21. acetyl-CoA C-acetyltransferase (atoB)/acetyl-CoA acyltransferase (fadA), EC 2.3.1.9, 2.3.1.16
   CoA + 3-Oxohexanoyl-CoA <=> Acetyl-CoA + Butanoyl-CoA  (cytoplasm)
   Genes: (BMWSH_0096 or BMWSH_0825 or BMWSH_2711 or BMWSH_2863) or BMWSH_0268

22. acetyl-CoA C-acetyltransferase (atoB), EC 2.3.1.9
   CoA + Acetoacetyl-CoA <=> 2 Acetyl-CoA  (cytoplasm)
   Genes: BMWSH_0096 or BMWSH_0825 or BMWSH_2711 or BMWSH_2863

23. acyl-CoA dehydrogenase, EC 1.3.99.3
   FAD + Butanoyl-CoA => FADH2 + Crotonoyl-CoA  (cytoplasm)
   Genes: BMWSH_0098 or BMWSH_0099 or BMWSH_0269 or BMWSH_0700 or BMWSH_2252 or BMWSH_2872 or BMWSH_2874 or BMWSH_2881

24. enoyl-CoA hydratase, EC 4.2.1.17
   H2O + Crotonoyl-CoA <=> (S)-3-Hydroxybutanoyl-CoA  (cytoplasm)
   Genes: BMWSH_0519 or BMWSH_1676 or BMWSH_2870 or BMWSH_2876 or BMWSH_4627 or BMWSH_4664

25. 3-hydroxyacyl-CoA dehydrogenase, EC 1.1.1.35
   NAD+ + (S)-3-Hydroxybutanoyl-CoA <=> NADH + H+ + Acetoacetyl-CoA  (cytoplasm)
   Genes: BMWSH_0267

26. 3-oxoacid CoA-transferase, EC 2.8.3.5
   Succinyl-CoA + Acetoacetate <=> Succinate + Acetoacetyl-CoA  (cytoplasm)
   Genes: (BMWSH_0826 or BMWSH_2865) and (BMWSH_0827 or BMWSH_2864)

27. acyl-CoA dehydrogenase, EC 1.3.99.-
   FAD + Hexanoyl-CoA => FADH2 + trans-Hex-2-enoyl-CoA  (cytoplasm)
   Genes: BMWSH_0098 or BMWSH_0099 or BMWSH_0269 or BMWSH_0700 or BMWSH_2252 or BMWSH_2872 or BMWSH_2874 or BMWSH_2881

28. enoyl-CoA hydratase, EC 4.2.1.17
   H2O + trans-Hex-2-enoyl-CoA <=> (S)-Hydroxyhexanoyl-CoA  (cytoplasm)
   Genes: BMWSH_0519 or BMWSH_1676 or BMWSH_2870 or BMWSH_2876 or BMWSH_4627 or BMWSH_4664

29. 3-hydroxyacyl-CoA dehydrogenase, EC 1.1.1.35
   NAD+ + (S)-Hydroxyhexanoyl-CoA <=> NADH + H+ + 3-Oxohexanoyl-CoA  (cytoplasm)
   Genes: BMWSH_0267

30. acyl-CoA dehydrogenase, EC 1.3.99.-
   FAD + Octanoyl-CoA => FADH2 + trans-Oct-2-enoyl-CoA  (cytoplasm)
   Genes: BMWSH_0098 or BMWSH_0099 or BMWSH_0269 or BMWSH_0700 or BMWSH_2252 or BMWSH_2872 or BMWSH_2874 or BMWSH_2881

31. enoyl-CoA hydratase, EC 4.2.1.17
   H2O + trans-Oct-2-enoyl-CoA <=> (S)-Hydroxyoctanoyl-CoA  (cytoplasm)
   Genes: BMWSH_0519 or BMWSH_1676 or BMWSH_2870 or BMWSH_2876 or BMWSH_4627 or BMWSH_4664

32. 3-hydroxyacyl-CoA dehydrogenase, EC 1.1.1.35
   NAD+ + (S)-Hydroxyoctanoyl-CoA <=> NADH + H+ + 3-Oxooctanoyl-CoA  (cytoplasm)
   Genes: BMWSH_0267

33. acyl-CoA dehydrogenase, EC 1.3.99.-
   FAD + Decanoyl-CoA => FADH2 + trans-Dec-2-enoyl-CoA  (cytoplasm)
   Genes: BMWSH_0098 or BMWSH_0099 or BMWSH_0269 or BMWSH_0700 or BMWSH_2252 or BMWSH_2872 or BMWSH_2874 or BMWSH_2881

34. enoyl-CoA hydratase, EC 4.2.1.17
   H2O + trans-Dec-2-enoyl-CoA <=> (S)-Hydroxydecanoyl-CoA  (cytoplasm)
   Genes: BMWSH_0519 or BMWSH_1676 or BMWSH_2870 or BMWSH_2876 or BMWSH_4627 or BMWSH_4664

35. 3-hydroxyacyl-CoA dehydrogenase, EC 1.1.1.35
   NAD+ + (S)-Hydroxydecanoyl-CoA <=> NADH + H+ + 3-Oxodecanoyl-CoA  (cytoplasm)
   Genes: BMWSH_0267

36. acyl-CoA dehydrogenase, EC 1.3.99.-
   FAD + Lauroyl-CoA => FADH2 + 2-trans-Dodecenoyl-CoA  (cytoplasm)
   Genes: BMWSH_0098 or BMWSH_0099 or BMWSH_0269 or BMWSH_0700 or BMWSH_2252 or BMWSH_2872 or BMWSH_2874 or BMWSH_2881

37. enoyl-CoA hydratase, EC 4.2.1.17
   H2O + 2-trans-Dodecenoyl-CoA <=> (S)-3-Hydroxydodecanoyl-CoA  (cytoplasm)
   Genes: BMWSH_0519 or BMWSH_1676 or BMWSH_2870 or BMWSH_2876 or BMWSH_4627 or BMWSH_4664

38. 3-hydroxyacyl-CoA dehydrogenase, EC 1.1.1.35
   NAD+ + (S)-3-Hydroxydodecanoyl-CoA <=> NADH + H+ + 3-Oxododecanoyl-CoA  (cytoplasm)
   Genes: BMWSH_0267

39. acyl-CoA dehydrogenase, EC 1.3.99.-
   FAD + tetradecanoyl-CoA(C14:0 CoA) => FADH2 + trans-Tetradec-2-enoyl-CoA  (cytoplasm)
   Genes: BMWSH_0098 or BMWSH_0099 or BMWSH_0269 or BMWSH_0700 or BMWSH_2252 or BMWSH_2872 or BMWSH_2874 or BMWSH_2881

40. enoyl-CoA hydratase, EC 4.2.1.17
   H2O + trans-Tetradec-2-enoyl-CoA <=> (S)-3-Hydroxytetradecanoyl-CoA  (cytoplasm)
   Genes: BMWSH_0519 or BMWSH_1676 or BMWSH_2870 or BMWSH_2876 or BMWSH_4627 or BMWSH_4664

41. 3-hydroxyacyl-CoA dehydrogenase, EC 1.1.1.35
   NAD+ + (S)-3-Hydroxytetradecanoyl-CoA <=> NADH + H+ + 3-Oxotetradecanoyl-CoA  (cytoplasm)
   Genes: BMWSH_0267

42. Palmitoyl-CoA:oxygen 2-oxidoreductase, EC 1.3.99.-
   FAD + palmitoyl-CoA(n-C16:0 CoA) => FADH2 + trans-Hexadec-2-enoyl-CoA  (cytoplasm)
   Genes: BMWSH_0098 or BMWSH_0099 or BMWSH_0269 or BMWSH_0700 or BMWSH_2252 or BMWSH_2872 or BMWSH_2874 or BMWSH_2881

43. enoyl-CoA hydratase, EC 4.2.1.17
   H2O + trans-Hexadec-2-enoyl-CoA <=> (S)-3-Hydroxyhexadecanoyl-CoA  (cytoplasm)
   Genes: BMWSH_0519 or BMWSH_1676 or BMWSH_2870 or BMWSH_2876 or BMWSH_4627 or BMWSH_4664

44. 3-hydroxyacyl-CoA dehydrogenase, EC 1.1.1.35
   NAD+ + (S)-3-Hydroxyhexadecanoyl-CoA <=> NADH + H+ + 3-Oxopalmitoyl-CoA  (cytoplasm)
   Genes: BMWSH_0267

45. glycerol-3-phosphate O-acyltransferase, EC 2.3.1.15
   100 sn-Glycerol 3-phosphate + 5 Tetradecanoyl-[acp] + 15 Hexadecanoyl-[acp] + 73 Pentadecanoyl-[acp] + 5 Heptadecanoyl-[acp] + 2 IsoC160ACP => 100 Acyl-carrier protein + 1-Acyl-sn-glycerol 3-phsophate  (cytoplasm)
   Genes: BMWSH_2406 or BMWSH_2658

46. 1-acylglycerol-3-phosphate O-acyltransferase, EC 2.3.1.51
   5 Tetradecanoyl-[acp] + 15 Hexadecanoyl-[acp] + 73 Pentadecanoyl-[acp] + 5 Heptadecanoyl-[acp] + 2 IsoC160ACP + 1-Acyl-sn-glycerol 3-phsophate => 100 Acyl-carrier protein + 1,2-diacyl-sn-glycerol 3-phosphate  (cytoplasm)
   Genes: BMWSH_0887 or BMWSH_2690

47. hosphatidate cytidylyltransferase, EC 2.7.7.41
   100 H+ + 100 CTP + 1,2-diacyl-sn-glycerol 3-phosphate => 100 Diphosphate + CDP-diacylglycerol  (cytoplasm)
   Genes: BMWSH_1067

48. CDP-diacylglycerol-glycerol-3-phosphate 3-phosphatidyltransferase, EC 2.7.8.5
   100 sn-Glycerol 3-phosphate + CDP-diacylglycerol => 100 CMP + Phosphatidylglycerophosphate  (cytoplasm)
   Genes: BMWSH_1105

49. phosphatidylglycerophosphatase, EC 3.1.3.27
   100 H2O + Phosphatidylglycerophosphate => 100 Orthophosphate + Phosphatidylglycerol  (cytoplasm)

50. cardiolipin synthase, EC 2.7.8.-
   2 Phosphatidylglycerol => 100 Glycerol + Cardiolipin  (cytoplasm)
   Genes: BMWSH_0094 or BMWSH_2785 or BMWSH_3724 or BMWSH_4535 or BMWSH_4761

51. glycerol dehydrogenase, EC 1.1.1.6
   NAD+ + Glycerol <=> NADH + H+ + Glycerone  (cytoplasm)
   Genes: BMWSH_3464

52. dihydroxyacetone kinase, EC 2.7.1.29
   ATP + Glycerone => H+ + ADP + Dihydroxyacetone phosphate  (cytoplasm)
   Genes: BMWSH_3463

53. glycerol-3-phosphate dehydrogenase, EC 1.1.1.94
   NAD+ + sn-Glycerol 3-phosphate <=> NADH + H+ + Dihydroxyacetone phosphate  (cytoplasm)
   Genes: BMWSH_0894

54. alcohol dehydrogenase (NADP+), EC 1.1.1.21
   H+ + NADPH + D-Glyceraldehyde <=> NADP+ + Glycerol  (cytoplasm)

55. glycerol kinase, EC 2.7.1.30
   ATP + Glycerol => H+ + ADP + sn-Glycerol 3-phosphate  (cytoplasm)
   Genes: BMWSH_4700

56. cardiolipin synthase, EC 2.7.8.-
   CDP-diacylglycerol + Phosphatidylglycerol => 100 CMP + Cardiolipin  (cytoplasm)
   Genes: BMWSH_0094 or BMWSH_2785 or BMWSH_3724 or BMWSH_4535 or BMWSH_4761

57. phosphatidylserine synthase, EC 2.7.8.8
   100 L-Serine + CDP-diacylglycerol => 100 CMP + Phosphatidylserine  (cytoplasm)
   Genes: BMWSH_0654 or BMWSH_2627

58. phosphatidylserine decarboxylase, EC 4.1.1.65
   Phosphatidylserine => 100 CO2 + Phosphatidylethanolamine  (cytoplasm)
   Genes: BMWSH_0655

59. phosphatidylethanolamine N-methyltransferase, EC 2.1.1.17
   100 S-Adenosyl-L-methionine + Phosphatidylethanolamine => 100 S-Adenosyl-L-homocysteine + Phosphatidyl-N-methylethanolamine  (cytoplasm)
   Genes: BMWSH_2036

60. S-Adenosyl-L-methionine:phosphatidyl-N-methylethanolamine N-methyltransferase, EC 2.1.1.71
   100 S-Adenosyl-L-methionine + Phosphatidyl-N-methylethanolamine => 100 S-Adenosyl-L-homocysteine + Phosphatidyl-N-dimethylethanolamine  (cytoplasm)

61. S-Adenosyl-L-methionine:phosphatidyl-N-dimethylethanolamine N-methyltransferase, EC 2.1.1.71
   100 S-Adenosyl-L-methionine + Phosphatidyl-N-dimethylethanolamine => 300 H+ + 100 S-Adenosyl-L-homocysteine + Phosphatidylcholine  (cytoplasm)

62. 1 or 2-Diacyl-sn-glycerol 3-phosphate phosphohydrolase, EC 3.1.3.4
   100 H2O + 1,2-diacyl-sn-glycerol 3-phosphate => 100 Orthophosphate + 1,2-Diacyl-sn-glycerol  (cytoplasm)

63. diacylglycerol kinase, EC 2.7.1.107
   100 ATP + 1,2-Diacyl-sn-glycerol => 100 H+ + 100 ADP + 1,2-diacyl-sn-glycerol 3-phosphate  (cytoplasm)
   Genes: BMWSH_0690

64. UDP-glucosyltransferase (diglucosyl)
   200 UDP-glucose + 1,2-Diacyl-sn-glycerol => 200 H+ + 200 UDP + diglucosyl-1,2 diacylglycerol  (cytoplasm)

65. heptadecanoyl-(acyl-carrier protein) synthesis, EC 2.3.1.41, 2.3.1.179, 1.1.1.100, 1.3.1.9, 4.2.1.-
   21 H+ + 14 NADPH + 7 Malonyl-[ACP] + Propanoyl-ACP => 7 H2O + 7 CO2 + 14 NADP+ + 7 Acyl-carrier protein + Heptadecanoyl-[acp]  (cytoplasm)
   Genes: BMWSH_4558 and (BMWSH_1005 or BMWSH_1100 or BMWSH_1717 or BMWSH_2494 or BMWSH_3259 or BMWSH_3555 or BMWSH_3921 or BMWSH_3968 or BMWSH_4619) and BMWSH_0141 and (BMWSH_1841 or BMWSH_4822)

66. myristoyl-(acyl-carrier protein) synthesis, EC 2.3.1.41, 2.3.1.179, 1.1.1.100, 1.3.1.9, 4.2.1.-
   18 H+ + 12 NADPH + Acetyl-[ACP] + 6 Malonyl-[ACP] => 6 H2O + 6 CO2 + 12 NADP+ + 6 Acyl-carrier protein + Tetradecanoyl-[acp]  (cytoplasm)
   Genes: BMWSH_4558 and (BMWSH_1005 or BMWSH_1100 or BMWSH_1717 or BMWSH_2494 or BMWSH_3259 or BMWSH_3555 or BMWSH_3921 or BMWSH_3968 or BMWSH_4619) and BMWSH_0141 and (BMWSH_1841 or BMWSH_4822)

67. hexadecanoyl-(acyl-carrier protein) synthesis, EC 2.3.1.41, 2.3.1.179, 1.1.1.100, 1.3.1.9, 4.2.1.-
   21 H+ + 14 NADPH + Acetyl-[ACP] + 7 Malonyl-[ACP] => 7 H2O + 7 CO2 + 14 NADP+ + 7 Acyl-carrier protein + Hexadecanoyl-[acp]  (cytoplasm)
   Genes: BMWSH_4558 and (BMWSH_1005 or BMWSH_1100 or BMWSH_1717 or BMWSH_2494 or BMWSH_3259 or BMWSH_3555 or BMWSH_3921 or BMWSH_3968 or BMWSH_4619) and BMWSH_0141 and (BMWSH_1841 or BMWSH_4822)

68. IsoC160ACP
   Hexadecanoyl-[acp] <=> IsoC160ACP  (cytoplasm)

69. stearoyl-(acyl-carrier protein) synthesis, EC 2.3.1.41, 2.3.1.179, 1.1.1.100, 1.3.1.9, 4.2.1.-
   24 H+ + 16 NADPH + Acetyl-[ACP] + 8 Malonyl-[ACP] => 8 H2O + 8 CO2 + 16 NADP+ + 8 Acyl-carrier protein + Stearoyl-[acyl-carrier protein]  (cytoplasm)
   Genes: BMWSH_4558 and (BMWSH_1005 or BMWSH_1100 or BMWSH_1717 or BMWSH_2494 or BMWSH_3259 or BMWSH_3555 or BMWSH_3921 or BMWSH_3968 or BMWSH_4619) and BMWSH_0141 and (BMWSH_1841 or BMWSH_4822)

70. glutaryl-[acp] methyl ester biosynthesis, EC 2.3.1.179, 1.1.1.100, 4.2.1.59, 1.3.1.10
   3 H+ + 2 NADPH + Malonyl-[ACP] + Malonyl-[acyl-carrier protein] methyl ester => H2O + CO2 + 2 NADP+ + Acyl-carrier protein + Glutaryl-[acyl-carrier protein] methyl ester  (cytoplasm)
   Genes: BMWSH_4558 and (BMWSH_1005 or BMWSH_1100 or BMWSH_1717 or BMWSH_2494 or BMWSH_3259 or BMWSH_3555 or BMWSH_3921 or BMWSH_3968 or BMWSH_4619) and BMWSH_1841 and BMWSH_0141

71. pimelyl-[acyl-carrier protein] methyl ester biosynthesis, EC 2.3.1.179, 1.1.1.100, 4.2.1.59, 1.3.1.10
   6 H+ + 4 NADPH + 2 Malonyl-[ACP] + Malonyl-[acyl-carrier protein] methyl ester => 2 H2O + 2 CO2 + 4 NADP+ + 2 Acyl-carrier protein + Pimeloyl-[acyl-carrier protein] methyl ester  (cytoplasm)
   Genes: BMWSH_4558 and (BMWSH_1005 or BMWSH_1100 or BMWSH_1717 or BMWSH_2494 or BMWSH_3259 or BMWSH_3555 or BMWSH_3921 or BMWSH_3968 or BMWSH_4619) and BMWSH_1841 and BMWSH_0141

72. 3-hydroxybutyrate dehydrogenase (bdh), EC 1.1.1.30
   NADH + H+ + Acetoacetate <=> NAD+ + (R)-3-Hydroxybutanoate  (cytoplasm)
   Genes: BMWSH_2898 or BMWSH_3032

73. aldehyde dehydrogenase (NAD+), EC 1.2.1.3
   NAD+ + H2O + D-Glyceraldehyde => NADH + 2 H+ + D-Glycerate  (cytoplasm)
   Genes: BMWSH_1811 or BMWSH_2860 or BMWSH_3108 or BMWSH_3238 or BMWSH_3664

74. glycerophosphoryl diester phosphodiesterase (glpQ), EC 3.1.4.46
   H2O + sn-glycero-3-Phosphocholine => H+ + sn-Glycerol 3-phosphate + Choline  (cytoplasm)
   Genes: BMWSH_0789 or BMWSH_1216 or BMWSH_2549 or BMWSH_4779

75. choline dehydrogenase
   NAD+ + Choline => NADH + H+ + Betaine aldehyde  (cytoplasm)
   Genes: BMWSH_0170

76. choline dehydrogenase
   NADP+ + Choline => H+ + NADPH + Betaine aldehyde  (cytoplasm)
   Genes: BMWSH_0170

77. glycerophosphoryl diester phosphodiesterase (glpQ), EC 3.1.4.46
   H2O + sn-Glycero-3-phosphoethanolamine => H+ + sn-Glycerol 3-phosphate + Ethanolamine  (cytoplasm)
   Genes: BMWSH_0789 or BMWSH_1216 or BMWSH_2549 or BMWSH_4779

78. ethanolamine ammonia-lyase (acetaldehyde-forming), EC 4.3.1.7
   Ethanolamine => Ammonia + Acetaldehyde  (cytoplasm)
   Genes: BMWSH_2670 and BMWSH_2671 and BMWSH_2672

Subsystem: Lipid metabolism